Cers2 (MGI:MGI:1924143)
GO-CAM causal activity model. Organism: Mus musculus.

Annotated activities:
- Cers2 acts causally upstream of or within sphingolipid biosynthetic process [direct assay: PMID 15823095]
- Cers2 acts causally upstream of or within ceramide biosynthetic process [direct assay: PMID 15823095]
- Cers2 has sphingosine N-acyltransferase activity [direct assay: PMID 15823095]